kaempferol-3-O-rutinoside
Homo sapiens, Comparative Toxicogenomics Database, MeSH C492687

Kaempferol-3-O-rutinoside results in increased phosphorylation of protein:
- CFL1 (PMID 34338262)
- CREB1 (PMID 40819643)

Kaempferol-3-O-rutinoside results in increased expression of protein:
- BAX (PMID 34338262)

Kaempferol-3-O-rutinoside results in decreased expression of protein:
- MKI67 (PMID 34338262)

Interactions in context:
- [kaempferol-3-O-rutinoside results in increased degradation of and results in decreased expression of ACTB protein] which results in increased expression of ACTB protein modified form (PMID 34338262)
- kaempferol-3-O-rutinoside promotes the reaction [VEGFC protein results in increased phosphorylation of AKT1 protein] (PMID 33157413)
- kaempferol-3-O-rutinoside promotes the reaction [VEGFC protein results in increased phosphorylation of FLT4 protein] (PMID 33157413)
- kaempferol-3-O-rutinoside promotes the reaction [VEGFC protein results in increased phosphorylation of MAPK1 protein] (PMID 33157413)
- kaempferol-3-O-rutinoside promotes the reaction [VEGFC protein results in increased phosphorylation of MAPK3 protein] (PMID 33157413)

Effects on cell and tissue processes:
- kaempferol-3-O-rutinoside results in increased actin filament severing, in Lung, A549 Cells (PMID 34338262)
- [kaempferol-3-O-rutinoside affects cellular calcium ion homeostasis] which results in increased abundance of Calcium, in Lung, A549 Cells (PMID 34338262)
- kaempferol-3-O-rutinoside results in increased negative regulation of cell migration, in Lung, A549 Cells (PMID 34338262)
- kaempferol-3-O-rutinoside results in increased positive regulation of actin filament depolymerization, in Lung, A549 Cells (PMID 34338262)
- kaempferol-3-O-rutinoside results in increased positive regulation of apoptotic process, in Lung, A549 Cells (PMID 34338262)
- kaempferol-3-O-rutinoside affects regulation of mitochondrial membrane potential, in Lung, A549 Cells, Mitochondria, Mitochondrial Membranes (PMID 34338262)
